OR52B6 (Homo sapiens): relations recorded in Comparative Toxicogenomics Database
This database curates links between chemicals and genes. Its gene-to-gene pairs are inferred by rule, often only because both genes are linked to the same chemical, so the cited papers may not show a direct effect.

OR52B6 is affected by CGP 52608 [PMID 28238834]; Lactic Acid [PMID 30851411]; benzo[a]pyrene [PMID 27901495].
OR52B6 is in a complex with RORA.